A mathematical model

Compartments: nucleus (size 10000)

Species
- total TF level: symbol T0; initial 500
- free TF activator: symbol T; initial 500
- decoy sites: symbol N; initial 100
- total decoy sites: symbol TN; initial 0
- decoy sites balance: symbol N0; initial 100
- promotor: symbol P; initial 7
- total promotor: symbol TP; initial 0
- promotor balance: symbol P0; initial 7

Reactions
1. reaction TN: free TF activator + decoy sites <=> total decoy sites
   rate = knplus * T * N - knminus * TN
   with knplus (kn+) = 0.01 1/(molecule*minute), knminus (kn-) = 0.42 1/minute
2. reaction TP: free TF activator + promotor <=> total promotor
   rate = kpplus * T * P - kpminus * TP
   with kpplus (kp+) = 0.01 1/(molecule*minute), kpminus (kp-) = 0.42 1/minute

Rules and equations
- 0 = T0 - T - TN - TP
- 0 = N0 - N - TN
- 0 = P0 - P - TP

This is Lee2012_GeneExpression_BasicDecoyModel (BioModels MODEL1202270000).

Publication: PMID 22453733

This model is from the article:
A regulatory role for repeated decoy transcription factor binding sites in target gene expression.
Lee TH, Maheshri N. Mol Syst Biol. 2012 Mar 27;8:576. 22453733 ,
Abstract:
Tandem repeats of DNA that contain transcription factor (TF) binding sites could serve as decoys, competitively binding to TFs and affecting target gene expression. Using a synthetic system in budding yeast, we demonstrate that repeated decoy sites inhibit gene expression by sequestering a transcriptional activator and converting the graded dose-response of target promoters to a sharper, sigmoidal-like response. On the basis of both modeling and chromatin immunoprecipitation measurements, we attribute the altered response to TF binding decoy sites more tightly than promoter binding sites. Tight TF binding to arrays of contiguous repeated decoy sites only occurs when the arrays are mostly unoccupied. Finally, we show that the altered sigmoidal-like response can convert the graded response of a transcriptional positive-feedback loop to a bimodal response. Together, these results show how changing numbers of repeated TF binding sites lead to qualitative changes in behavior and raise new questions about the stability of TF/promoter binding.
Note: This model corresponds to the basic model for gene expression in the presence of decoys, described in the paper.